# Mirincamycin hydrochloride (USAN)
KEGG drug D05049

[Properties]
- Formula: C19H35ClN2O5S. HCl
- Exact mass: 474.1722
- Mol weight: 475.47

[Efficacy]
- Antibacterial, Antimalarial, Protein biosynthesis inhibitor

[Targets]
- 50S ribosomal subunit

[Class]
- Antibacterial
- DG01578  Lincosamide antibiotic

[Classification]
- Drug groups > Antibacterial > DG01578  Lincosamide antibiotic
- Antimicrobials > Antibacterials > Protein biosynthesis inhibitor > Lincosamide

[Comment]
- Lincosamide

[Cross-references]
- CAS: 8063-91-0
- PubChem: 47206776
- LigandBox: D05049
- NIKKAJI: J244.757F
